Text mining of the figure suggests these Homo sapiens genes: CD274, TRG, TRA, CD86, PDCD1LG2, TRD, CD80, CD8A, PDCD1, CD28, TRB, CTLA4, CD8B

Caption: The programmed cell death 1 (PD-1)/PD-L1 pathway. MHC, major histocompatibility complex; TCR, T-cell receptor; CTLA-4, cytotoxic T-lymphocyte antigen-4.
Paper: Tumor immune microenvironment characterization and response to anti-PD-1 therapy. Mariacarmela Santarpia, et al. Cancer Biol Med. 2015 Jun;12(2):74-78. PMC4493379, F1
Pathway figure: Programmed cell death 1 (PD-1)/PD-L1 pathway
